Reaction: 1,2-Diacyl-sn-glycerol(20:5(5Z,8Z,11Z,14Z,17Z)/16:1(9Z)) + CDP-choline = Phosphatidylcholine(20:5(5Z,8Z,11Z,14Z,17Z)/16:1(9Z)) + CMP
Not balanced or not checked.
Compounds:
- 1,2-Diacyl-sn-glycerol(20:5(5Z,8Z,11Z,14Z,17Z)/16:1(9Z)) (MNXM1091564; biggM:12dgr205n31619Z)
- CDP-choline (MNXM1103046; chebi:58779), C14H25N4O11P2, charge -1, SMILES C[N+](C)(C)CCOP(=O)([O-])OP(=O)([O-])OC[C@H]1O[C@@H](N2C=CC(N)=NC2=O)[C@H](O)[C@@H]1O
- Phosphatidylcholine(20:5(5Z,8Z,11Z,14Z,17Z)/16:1(9Z)) (MNXM1093795; biggM:pc205n31619Z)
- CMP (MNXM1103302; chebi:60377), C9H12N3O8P, charge -2, SMILES NC1=NC(=O)N([C@@H]2O[C@H](COP(=O)([O-])[O-])[C@@H](O)[C@H]2O)C=C1

The same reaction in each source database:
- BiGG: CMP C9H12N3O8P + H+ + Phosphatidylcholine(20:5(5Z,8Z,11Z,14Z,17Z)/16:1(9Z)) = CDPcholine C14H25N4O11P2 + 1,2-Diacyl-sn-glycerol(20:5(5Z,8Z,11Z,14Z,17Z)/16:1(9Z))

Names: CDP-choline: diacylglycerol choline phosphotransferase (20:5(5Z,8Z,11Z,14Z,17Z)/16:1(9Z))

Source identifiers: BiGG CHOPT_EPA_HDE_c
MetaNetX MNXR155246
